Organism: Homo sapiens
Source: Exocarta, tissue

Members (4):
1. ACTB, CD63, CD81, SDCBP

Category: Lymphoma cells